Equation: (3Z)-phycoerythrobilin + 2 oxidized 2[4Fe-4S]-[ferredoxin] = biliverdin IXalpha + 2 reduced 2[4Fe-4S]-[ferredoxin] + 4 H(+)
Left side:
- (3Z)-phycoerythrobilin [(3Z)-phycoerythrobilin(2−)]: CHEBI:57438; formula C33H36N4O6, charge -2; SMILES C=CC1=C(C)C(Cc2[nH]c(/C=C3\N=C(/C=C4\NC(=O)C(C)\C4=C\C)C(C)=C3CCC(=O)[O-])c(CCC(=O)[O-])c2C)NC1=O
- 2 x oxidized 2[4Fe-4S]-[ferredoxin]: GENERIC:10004; reactive part [4Fe-4S](2+) cluster (CHEBI:33722, position 1); reactive part [4Fe-4S](2+) cluster (CHEBI:33722, position 2)
Right side:
- biliverdin IXalpha [biliverdin(2−)]: CHEBI:57991; formula C33H32N4O6, charge -2; SMILES C=CC1=C(C)/C(=C/C2=N/C(=C\c3[nH]c(/C=C4\NC(=O)C(C)=C4C=C)c(C)c3CCC(=O)[O-])C(CCC(=O)[O-])=C2C)NC1=O
- 2 x reduced 2[4Fe-4S]-[ferredoxin]: GENERIC:10002; reactive part [4Fe-4S](1+) cluster (CHEBI:33723, position 1); reactive part [4Fe-4S](1+) cluster (CHEBI:33723, position 2)
- 4 x H(+) [hydron]: CHEBI:15378; formula H, charge 1; SMILES [H+]
Reaction SMILES (left to right): C=CC1=C(C)C(CC2=C(C)C(CCC(=O)[O-])=C(/C=C3\N=C(/C=C4\NC(=O)C(C)\C4=C\C)C(C)=C3CCC(=O)[O-])N2)NC1=O.[SH]12[Fe]3[SH]4[Fe]1[SH]1[Fe+]2[SH]3[Fe+]41.[SH]12[Fe]3[SH]4[Fe]1[SH]1[Fe+]2[SH]3[Fe+]41.[SH]12[Fe]3[SH]4[Fe]1[SH]1[Fe+]2[SH]3[Fe+]41.[SH]12[Fe]3[SH]4[Fe]1[SH]1[Fe+]2[SH]3[Fe+]41>>C=CC1=C(C)/C(=C/C2=N/C(=C\C3=C(CCC(=O)[O-])C(C)=C(/C=C4\NC(=O)C(C)=C4C=C)N3)C(CCC(=O)[O-])=C2C)NC1=O.[SH]12[Fe]3[SH]4[Fe]1[SH]1[Fe]2[SH]3[Fe+]41.[SH]12[Fe]3[SH]4[Fe]1[SH]1[Fe]2[SH]3[Fe+]41.[SH]12[Fe]3[SH]4[Fe]1[SH]1[Fe]2[SH]3[Fe+]41.[SH]12[Fe]3[SH]4[Fe]1[SH]1[Fe]2[SH]3[Fe+]41.[H+].[H+].[H+].[H+]
Status: approved, chemically balanced.

Enzymes curated in Swiss-Prot (2 proteins, 2 organisms):
- Myxococcales bacterium: JNJ46_28850 (P0DYC8; experimental; PMID:37071675)
- Prochlorococcus phage P-SSM2: pebS (Q58MU6; physiological direction right-to-left; experimental; PMID:18356052, PMID:18662988, PMID:21050180)

Literature: PMID:18356052

Enzyme classification: EC 1.3.7.6, phycoerythrobilin synthase
Gene Ontology function: GO:7770044 phycoerythrobilin synthase activity
Cross-references: MetaCyc RXN-9292; KEGG R09491
Rhea entry RHEA:25359.
